Target: PLA2G1B
Organism: Homo sapiens
Identifier: P04054
Protein name: Phospholipase A2

Regulation collected from pathway and interaction resources:
1. GRPR (Gastrin-releasing peptide receptor) activates PLA2G1B [SIGNOR; PMID 17251915]
2. Signalling regulators without a cited paper, each activates PLA2G1B: EDN1, FPR1, HGF, IL1B, MAPK14, MAPK3, PLCG1, PLCG2, PTH, TNF [Wang]; MAPK1 [Cui2007, Wang]; PRKACA, PRKCA, PRKCD [KEGG]
3. Signalling regulators without a cited paper, each inhibits PLA2G1B: SCGB1A1, SFTPA1 [Wang]
4. Small molecules without a cited paper, each acts on PLA2G1B: 36462 [CancerDrugsDB]

Intercellular roles and location: extracellular, intracellular, receptor, secreted, secreted enzyme